Organism: Rhodospirillum rubrum (strain ATCC 11170 / ATH 1.1.1 / DSM 467 / LMG 4362 / NCIMB 8255 / S1)

Member: Phosphate acyltransferase, gene plsX (Rru_A1666), UniProt Q2RTS9, EC 2.3.1.274
  a fatty acyl-[ACP] + phosphate = an acyl phosphate + holo-[ACP] [RHEA:42292]
  Location: Cytoplasm
  Evidence for the pathway: by sequence model
Member: Glycerol-3-phosphate acyltransferase, gene plsY (Rru_A3192), UniProt Q2RPF8, EC 2.3.1.275
  an acyl phosphate + sn-glycerol 3-phosphate = a 1-acyl-sn-glycero-3-phosphate + phosphate [RHEA:34075]
  Location: Cell inner membrane; Multi-pass membrane protein
  Function: Catalyzes the transfer of an acyl group from acyl-phosphate (acyl-PO(4)) to glycerol-3-phosphate (G3P) to form lysophosphatidic acid (LPA). This enzyme utilizes acyl-phosphate as fatty acyl donor, but not acyl-CoA or acyl-ACP.
  Evidence for the pathway: by sequence model

Pathway: phospholipid metabolism (lipid metabolism) in Rhodospirillum rubrum (strain ATCC 11170 / ATH 1.1.1 / DSM 467 / LMG 4362 / NCIMB 8255 / S1).
